Transport (pathway) (part 1 of 10)

ModelSEED model template for mycobacteria. Each reaction is followed by the functional roles that bring it into a model.

Glycine [outside] <=> Glycine [inside] (rxn05218; gapfilling)
H2O [inside] => H2O [outside] (rxn05319; spontaneous)
CO2 [outside] <=> CO2 [inside] (rxn05467; spontaneous)
O2 [outside] <=> O2 [inside] (rxn05468; spontaneous)
AMP [outside] + H+ [outside] <=> AMP [inside] + H+ [inside] (rxn05497; gapfilling)
CMP [outside] + H+ [outside] <=> CMP [inside] + H+ [inside] (rxn05525; gapfilling)
H2O [inside] + ATP [inside] + PPi [outside] <=> ADP [inside] + Phosphate [inside] + PPi [inside] + H+ [inside] (rxn05635; gapfilling)
ADP [inside] + Phosphate [inside] + 4 H+ [outside] <=> H2O [inside] + ATP [inside] + 3 H+ [inside] (rxn08173; conditional)
  requires: ATP synthase B chain (EC 3.6.3.14) AND ATP synthase delta chain (EC 3.6.3.14) AND ATP synthase beta chain (EC 3.6.3.14) AND ATP synthase protein I AND ATP synthase gamma chain (EC 3.6.3.14) AND ATP synthase epsilon chain (EC 3.6.3.14) AND ATP synthase alpha chain (EC 3.6.3.14) AND ATP synthase A chain (EC 3.6.3.14) AND ATP synthase C chain (EC 3.6.3.14)
Formate [inside] <=> Formate [outside] (rxn08525; gapfilling)
GSH [inside] <=> GSH [outside] (rxn08677; gapfilling)
H+ [inside] <=> H+ [outside] (rxn08730; gapfilling)
Phosphate [inside] <=> Phosphate [outside] (rxn09121; gapfilling)
Succinate [outside] + 2 H+ [outside] <=> Succinate [inside] + 2 H+ [inside] (rxn09269; conditional)
  requires: Aerobic C4-dicarboxylate transporter for fumarate, L-malate, D-malate, succunate, aspartate
Succinate [inside] <=> Succinate [outside] (rxn09271; gapfilling)
NADH [inside] + NADP [inside] + 2 H+ [outside] <=> NAD [inside] + NADPH [inside] + 2 H+ [inside] (rxn09295; conditional)
  requires: (NAD(P) transhydrogenase alpha subunit (EC 1.6.1.2) AND NAD(P) transhydrogenase subunit beta (EC 1.6.1.2)) OR Soluble pyridine nucleotide transhydrogenase (EC 1.6.1.1)
ADP [inside] + Phosphate [inside] + 3 H+ [outside] <=> H2O [inside] + ATP [inside] + 2 H+ [inside] (rxn09528; gapfilling)
H2O [inside] + ATP [inside] <=> ADP [inside] + Phosphate [inside] + H+ [outside] (rxn09694; gapfilling)
S-Adenosyl-L-methionine [outside] + H+ [outside] <=> S-Adenosyl-L-methionine [inside] + H+ [inside] (rxn09696; gapfilling)
H2O [inside] + ATP [inside] + Succinate [outside] <=> ADP [inside] + Phosphate [inside] + Succinate [inside] + H+ [inside] (rxn10138; gapfilling)
H2O [inside] + ATP [inside] + H+ [inside] <=> ADP [inside] + Phosphate [inside] + 2 H+ [outside] (rxn10443; gapfilling)
3 H+ [inside] + 2 ferredoxin (reduced) 2[4Fe-4S] [inside] <=> H+ [outside] + H2 [inside] + 2 ferredoxin (oxidized) 2[4Fe-4S] [inside] (rxn10507; gapfilling)
1.8 H+ [inside] + coenzyme ferredoxin 420-2 (reduced) [inside] + methanophenazine (oxidized) [inside] <=> 1.8 H+ [outside] + coenzyme ferredoxin 420-2 (oxidized) [inside] + methanophenazine (reduced) [inside] (rxn10513; gapfilling)
CoA [outside] <=> CoA [inside] (rxn10832; gapfilling)
Formate [inside] + H+ [outside] <=> Formate [outside] + H+ [inside] (rxn10860; gapfilling)
H2O [inside] + ATP [inside] + Glycine [outside] <=> ADP [inside] + Phosphate [inside] + Glycine [inside] + H+ [inside] (rxn10862; gapfilling)
H+ [outside] + Galactose [outside] <=> H+ [inside] + Galactose [inside] (rxn11099; gapfilling)
NH3 [outside] + H+ [outside] <=> NH3 [inside] + H+ [inside] (rxn11158; gapfilling)
H+ [outside] + Asparagine [outside] <=> H+ [inside] + L-Asparagine [inside] (rxn11321; gapfilling)
PPi [outside] + 2 H+ [outside] <=> PPi [inside] + 2 H+ [inside] (rxn11395; gapfilling)
GSH [outside] + H+ [outside] <=> GSH [inside] + H+ [inside] (rxn12539; gapfilling)
NADP [inside] <=> NADP [outside] (rxn13360; gapfilling)
4 H+ [inside] <=> 4 H+ [outside] (rxn26298; gapfilling)
2 H+ [outside] <=> 2 H+ [inside] (rxn27372; gapfilling)
NADH [inside] + NADP [inside] + H+ [outside] <=> NAD [inside] + NADPH [inside] + H+ [inside] (rxn27378; gapfilling)
ATP [outside] + ADP [inside] <=> ATP [inside] + ADP [outside] (rxn29240; gapfilling)
NH3 [outside] + H+ [outside] <=> NH3 [inside] + H+ [inside] (rxn29254; gapfilling)
NH3 [outside] + H+ [inside] <=> NH3 [inside] + H+ [outside] (rxn29256; gapfilling)
ATP [outside] <=> ATP [inside] (rxn29318; gapfilling)
ADP [outside] <=> ADP [inside] (rxn29320; gapfilling)
UDP [outside] <=> UDP [inside] (rxn29340; gapfilling)
H2O [inside] + ATP [inside] + H+ [outside] => ADP [inside] + Phosphate [inside] + 2 H+ [inside] (rxn29496; gapfilling)
PPi [outside] <=> PPi [inside] (rxn29733; gapfilling)
ATP [outside] + H+ [outside] <=> ATP [inside] + H+ [inside] (rxn29784; gapfilling)
NADH [outside] <=> NADH [inside] (rxn29785; gapfilling)
ATP [outside] + H+ [inside] <=> ATP [inside] + H+ [outside] (rxn29791; gapfilling)
ADP [outside] + H+ [outside] <=> ADP [inside] + H+ [inside] (rxn29852; gapfilling)
GDP [outside] + H+ [outside] <=> GDP [inside] + H+ [inside] (rxn29867; gapfilling)
UDP [outside] + H+ [outside] <=> UDP [inside] + H+ [inside] (rxn29872; gapfilling)
2 H+ [inside] + Manganese(IV) oxide [inside] + MKH2-7 [outside] <=> 2 H2O [inside] + Mn2+ [inside] + Menaquinone 7 [outside] (rxn30551; gapfilling)
H2O [inside] + ATP [inside] + 4 H+ [outside] => ADP [inside] + Phosphate [inside] + 5 H+ [inside] (rxn30646; gapfilling)
2 NADPH [inside] + O2 [inside] + 14 H+ [outside] => 2 H2O [inside] + 2 NADP [inside] + 12 H+ [inside] (rxn31584; gapfilling)
3 H2O [inside] + 3 ATP [inside] + 11 H+ [inside] => 3 ADP [inside] + 3 Phosphate [inside] + 14 H+ [outside] (rxn31585; gapfilling)
C11348 [outside] => (S)-1-Phenylethanol [inside] (rxn32267; gapfilling)
Malonyl-CoA [inside] <=> Malonyl-CoA [outside] (rxn32282; gapfilling)
NADPH [inside] <=> NADPH [outside] (rxn33186; gapfilling)
C07118 [outside] => Benzoyl acetyl-CoA [inside] (rxn33424; gapfilling)
S-Adenosyl-L-methionine [inside] + S-Adenosyl-homocysteine [outside] <=> S-Adenosyl-L-methionine [outside] + S-Adenosyl-homocysteine [inside] (rxn33692; gapfilling)
C07114 [outside] => Benzoyl acetate [inside] (rxn33792; gapfilling)
NADP [outside] + 2-C-Metnyl-D-erythritol-4-phosphate [outside] => NADPH [inside] + 1-deoxy-D-xylulose5-phosphate [outside] (rxn34017; gapfilling)
H+ [inside] + Extracellular Glucose [outside] => D-Glucose [inside] + H+ [outside] (rxn34070; gapfilling)
Extracellular Carbon Dioxide [outside] => CO2 [inside] (rxn34071; gapfilling)
Extracellular Bicarbonate [outside] => H2CO3 [inside] (rxn34072; gapfilling)
Extracellular Oxygen [outside] <=> O2 [inside] (rxn34073; gapfilling)
Extracellualr Acetate [outside] => Acetate [inside] (rxn34074; gapfilling)
Extracellular Sulfate [outside] => Sulfate [inside] (rxn34075; gapfilling)
Extracellular Nitrate [outside] => Nitrate [inside] (rxn34078; gapfilling)
Phosphate [inside] + Mitochindrial Hydroxide [outside] => H2O [inside] + Phosphate [outside] (rxn34099; gapfilling)
ADP [inside] + Glycine [outside] => ATP [inside] + Glycine [inside] (rxn34108; gapfilling)
ADP [inside] + Glycine [inside] => ATP [inside] + Glycine [outside] (rxn34109; gapfilling)
ATP [outside] + ADP [inside] + 3 H+ [inside] <=> ATP [inside] + ADP [outside] + 3 H+ [outside] (rxn34197; gapfilling)
CoA [inside] + H+ [inside] <=> CoA [outside] + H+ [outside] (rxn34203; gapfilling)
NADH [inside] + H+ [inside] <=> NADH [outside] + H+ [outside] (rxn34247; gapfilling)
photon (380 to 750 nm, visible spectrum) [third compartment] <=> 4.26984e-05 photon (281 to 306 nm, UVB) [inside] + 0.0882531 photon (406 to 454 nm, indigo/blue) [outside] + 0.187391 photon (378 to 482 nm, violet/blue) [outside] + 0.114958 photon (417 to 472 nm, indigo/blue) [outside] + 0.195815 photon (451 to 526 nm, blue/green) [inside] + 0.185664 photon (608 to 666 nm, orange/red) [outside] + 0.0836165 photon (659 to 684 nm, red) [outside] + 0.0944049 photon (662 to 691 nm, red) [outside] (rxn34330; gapfilling)
photon (380 to 750 nm, visible spectrum) [third compartment] <=> 0.00912663 photon (281 to 306 nm, UVB) [inside] + 0.107054 photon (406 to 454 nm, indigo/blue) [outside] + 0.224062 photon (378 to 482 nm, violet/blue) [outside] + 0.133592 photon (417 to 472 nm, indigo/blue) [outside] + 0.209677 photon (451 to 526 nm, blue/green) [inside] + 0.171752 photon (608 to 666 nm, orange/red) [outside] + 0.0728979 photon (659 to 684 nm, red) [outside] + 0.0843155 photon (662 to 691 nm, red) [outside] (rxn34331; gapfilling)
photon (380 to 750 nm, visible spectrum) [third compartment] <=> 1.65225e-05 photon (281 to 306 nm, UVB) [inside] + 0.00999388 photon (406 to 454 nm, indigo/blue) [outside] + 0.0246023 photon (378 to 482 nm, violet/blue) [outside] + 0.0162762 photon (417 to 472 nm, indigo/blue) [outside] + 0.053691 photon (451 to 526 nm, blue/green) [inside] + 0.229913 photon (608 to 666 nm, orange/red) [outside] + 0.127541 photon (659 to 684 nm, red) [outside] + 0.152917 photon (662 to 691 nm, red) [outside] (rxn34332; gapfilling)
photon (380 to 750 nm, visible spectrum) [third compartment] <=> 0.0226083 photon (281 to 306 nm, UVB) [inside] + 0.152956 photon (406 to 454 nm, indigo/blue) [outside] + 0.231224 photon (378 to 482 nm, violet/blue) [outside] + 0.152106 photon (417 to 472 nm, indigo/blue) [outside] + 0.110378 photon (451 to 526 nm, blue/green) [inside] + 0.159332 photon (608 to 666 nm, orange/red) [outside] + 0.0351273 photon (659 to 684 nm, red) [outside] + 0.037872 photon (662 to 691 nm, red) [outside] (rxn34333; gapfilling)
photon (380 to 750 nm, visible spectrum) [third compartment] <=> 9.86916e-05 photon (281 to 306 nm, UVB) [inside] + 0.0979155 photon (406 to 454 nm, indigo/blue) [outside] + 0.15074 photon (378 to 482 nm, violet/blue) [outside] + 0.107797 photon (417 to 472 nm, indigo/blue) [outside] + 0.111377 photon (451 to 526 nm, blue/green) [inside] + 0.194659 photon (608 to 666 nm, orange/red) [outside] + 0.0307226 photon (659 to 684 nm, red) [outside] + 0.0313578 photon (662 to 691 nm, red) [outside] (rxn34334; gapfilling)
photon (380 to 750 nm, visible spectrum) [third compartment] <=> 0.12093 photon (406 to 454 nm, indigo/blue) [inside] + 0.191655 photon (378 to 482 nm, violet/blue) [inside] + 0.134004 photon (417 to 472 nm, indigo/blue) [inside] + 0.190838 photon (451 to 526 nm, blue/green) [outside] + 0.119049 photon (608 to 666 nm, orange/red) [inside] + 0.0401929 photon (659 to 684 nm, red) [inside] + 0.0452113 photon (662 to 691 nm, red) [inside] (rxn34335; gapfilling)
photon (380 to 750 nm, visible spectrum) [third compartment] <=> 0.0151965 photon (406 to 454 nm, indigo/blue) [inside] + 0.0328055 photon (378 to 482 nm, violet/blue) [inside] + 0.02772 photon (417 to 472 nm, indigo/blue) [inside] + 0.0581938 photon (451 to 526 nm, blue/green) [outside] + 0.242893 photon (608 to 666 nm, orange/red) [inside] + 0.0514568 photon (659 to 684 nm, red) [inside] + 0.0536969 photon (662 to 691 nm, red) [inside] (rxn34336; gapfilling)
photon (380 to 750 nm, visible spectrum) [third compartment] <=> 4.11266e-05 photon (281 to 306 nm, UVB) [inside] + 0.0754123 photon (406 to 454 nm, indigo/blue) [outside] + 0.117406 photon (378 to 482 nm, violet/blue) [outside] + 0.0830332 photon (417 to 472 nm, indigo/blue) [outside] + 0.0941283 photon (451 to 526 nm, blue/green) [inside] + 0.20333 photon (608 to 666 nm, orange/red) [outside] + 0.0570026 photon (659 to 684 nm, red) [outside] + 0.0643077 photon (662 to 691 nm, red) [outside] (rxn34337; gapfilling)
photon (380 to 750 nm, visible spectrum) [third compartment] <=> 0.000222204 photon (281 to 306 nm, UVB) [inside] + 0.00711767 photon (406 to 454 nm, indigo/blue) [outside] + 0.0459156 photon (378 to 482 nm, violet/blue) [outside] + 0.0273521 photon (417 to 472 nm, indigo/blue) [outside] + 0.151853 photon (451 to 526 nm, blue/green) [inside] + 0.256809 photon (608 to 666 nm, orange/red) [outside] + 0.0703213 photon (659 to 684 nm, red) [outside] + 0.0753153 photon (662 to 691 nm, red) [outside] (rxn34338; gapfilling)
photon (380 to 750 nm, visible spectrum) [outside] <=> 0.870291 photon (608 to 666 nm, orange/red) [inside] + 0.274325 photon (659 to 684 nm, red) [inside] + 0.195494 photon (662 to 691 nm, red) [inside] (rxn34339; gapfilling)
photon (380 to 750 nm, visible spectrum) [outside] <=> 0.265728 photon (608 to 666 nm, orange/red) [inside] + 0.660147 photon (659 to 684 nm, red) [inside] + 0.725321 photon (662 to 691 nm, red) [inside] (rxn34340; gapfilling)
photon (380 to 750 nm, visible spectrum) [outside] <=> 0.220794 photon (608 to 666 nm, orange/red) [inside] + 0.638343 photon (659 to 684 nm, red) [inside] + 0.733622 photon (662 to 691 nm, red) [inside] (rxn34341; gapfilling)
H2O [inside] + ATP [inside] + Urea [outside] <=> ADP [inside] + Phosphate [inside] + H+ [inside] + Urea [inside] (rxn05157; gapfilling)
H2O [inside] + ATP [inside] + Co2+ [outside] <=> ADP [inside] + Phosphate [inside] + H+ [inside] + Co2+ [inside] (rxn05166; gapfilling)
H2O [inside] + ATP [inside] + L-Threonine [outside] <=> ADP [inside] + Phosphate [inside] + H+ [inside] + L-Threonine [inside] (rxn05169; gapfilling)
H2O [inside] + ATP [inside] + D-Aspartate [outside] <=> ADP [inside] + Phosphate [inside] + H+ [inside] + D-Aspartate [inside] (rxn05178; gapfilling)
H2O [inside] + ATP [inside] + Tungsten [outside] <=> ADP [inside] + Phosphate [inside] + H+ [inside] + Tungsten [inside] (rxn05182; gapfilling)
H2O [inside] + ATP [inside] + D-Allose [outside] <=> ADP [inside] + Phosphate [inside] + H+ [inside] + D-Allose [inside] (rxn05185; gapfilling)
H2O [inside] + ATP [inside] + Fe-enterochlin [outside] <=> ADP [inside] + Phosphate [inside] + H+ [inside] + Fe-enterochlin [inside] (rxn05190; gapfilling)
H2O [inside] + ATP [inside] + Alkylphosphonate [outside] <=> ADP [inside] + Phosphate [inside] + H+ [inside] + Alkylphosphonate [inside] (rxn05191; gapfilling)
H2O [inside] + ATP [inside] + 2-(beta-D-Glucosyl)-sn-glycerol [outside] <=> ADP [inside] + Phosphate [inside] + H+ [inside] + 2-(beta-D-Glucosyl)-sn-glycerol [inside] (rxn05194; gapfilling)
H2O [inside] + ATP [inside] + Fe+3 [outside] => ADP [inside] + Phosphate [inside] + H+ [inside] + Fe+3 [inside] (rxn05195; universal)
H2O [inside] + ATP [inside] + Glutamine [outside] <=> ADP [inside] + Phosphate [inside] + H+ [inside] + Glutamine [inside] (rxn05196; gapfilling)
H+ [outside] + Guanine [outside] <=> H+ [inside] + Guanine [inside] (rxn05203; gapfilling)
Phosphate [outside] + Na+ [outside] <=> Phosphate [inside] + Na+ [inside] (rxn05210; gapfilling)
Cu2+ [outside] <=> Cu2+ [inside] (rxn05212; gapfilling)
L-Asparagine [outside] <=> L-Asparagine [inside] (rxn05220; gapfilling)
L-Tryptophan [outside] <=> L-Tryptophan [inside] (rxn05222; gapfilling)
H2O [inside] + ATP [inside] + L-Cysteine [outside] => ADP [inside] + Phosphate [inside] + H+ [inside] + L-Cysteine [inside] (rxn05237; conditional)
  requires: Cysteine ABC transporter, substrate-binding protein
Sulfate [outside] <=> Sulfate [inside] (rxn05238; gapfilling)
L-Leucine [outside] + Na+ [outside] <=> L-Leucine [inside] + Na+ [inside] (rxn05240; gapfilling)
L-Isoleucine [outside] + Na+ [outside] <=> L-Isoleucine [inside] + Na+ [inside] (rxn05241; gapfilling)
L-Valine [outside] + Na+ [outside] <=> L-Valine [inside] + Na+ [inside] (rxn05242; gapfilling)
L-Valine [outside] <=> L-Valine [inside] (rxn05245; gapfilling)
H+ [outside] + Folate [outside] <=> H+ [inside] + Folate [inside] (rxn05255; gapfilling)
H+ [outside] + L-Histidine [outside] <=> H+ [inside] + L-Histidine [inside] (rxn05299; conditional)
H+ [outside] + PAN [outside] <=> H+ [inside] + PAN [inside] (rxn05308; gapfilling)
Niacin [outside] <=> Niacin [inside] (rxn05310; gapfilling)
Pyruvate [outside] + H+ [outside] <=> Pyruvate [inside] + H+ [inside] (rxn05469; gapfilling)
H+ [outside] + GMP [outside] <=> H+ [inside] + GMP [inside] (rxn05471; gapfilling)
H+ [outside] + Saligenin [outside] <=> H+ [inside] + Saligenin [inside] (rxn05472; gapfilling)
H+ [outside] + 2-Phosphoglycolate [outside] <=> H+ [inside] + 2-Phosphoglycolate [inside] (rxn05473; gapfilling)
H+ [outside] + 2-Phospho-D-glycerate [outside] <=> H+ [inside] + 2-Phospho-D-glycerate [inside] (rxn05474; gapfilling)
H+ [outside] + 3-aminobutanoic acid [outside] <=> H+ [inside] + 3-aminobutanoic acid [inside] (rxn05475; gapfilling)
H+ [outside] + 3'-AMP [outside] <=> H+ [inside] + 3'-AMP [inside] (rxn05476; gapfilling)
H+ [outside] + 3'-CMP [outside] <=> H+ [inside] + 3'-CMP [inside] (rxn05477; gapfilling)
H+ [outside] + Gp [outside] <=> H+ [inside] + Gp [inside] (rxn05478; gapfilling)
H+ [outside] + 3-Phosphoglycerate [outside] <=> H+ [inside] + 3-Phosphoglycerate [inside] (rxn05479; gapfilling)
H+ [outside] + 3'-UMP [outside] <=> H+ [inside] + 3'-UMP [inside] (rxn05480; gapfilling)
H+ [outside] + 5-Methylthio-D-ribose [outside] <=> H+ [inside] + 5-Methylthio-D-ribose [inside] (rxn05481; gapfilling)
H+ [outside] + 6-Phospho-D-gluconate [outside] <=> H+ [inside] + 6-Phospho-D-gluconate [inside] (rxn05482; gapfilling)
L-Lyxitol [outside] <=> L-Lyxitol [inside] (rxn05483; gapfilling)
H+ [outside] + N-Acetyl-D-mannosamine [outside] <=> H+ [inside] + N-Acetyl-D-mannosamine [inside] (rxn05486; gapfilling)
H+ [outside] + Neu5Ac [outside] <=> H+ [inside] + Neu5Ac [inside] (rxn05487; gapfilling)
Acetate [outside] + H+ [outside] <=> Acetate [inside] + H+ [inside] (rxn05488; gapfilling)
H2O [inside] + ATP [inside] + ACTN [outside] <=> ADP [inside] + Phosphate [inside] + H+ [inside] + ACTN [inside] (rxn05489; gapfilling)
H2O [inside] + ATP [inside] + ACTN [inside] <=> ADP [inside] + Phosphate [inside] + H+ [inside] + ACTN [outside] (rxn05490; gapfilling)
H+ [outside] + Adenine [outside] <=> H+ [inside] + Adenine [inside] (rxn05491; gapfilling)
H+ [outside] + beta-Alanine [outside] <=> H+ [inside] + beta-Alanine [inside] (rxn05495; gapfilling)
L-Alanine [outside] + H+ [outside] <=> L-Alanine [inside] + H+ [inside] (rxn05496; conditional)
  requires: Putative alanine/glycine transport protein OR Sodium:alanine symporter family protein
Antimonite [inside] <=> Antimonite [outside] (rxn05498; gapfilling)
D-Arabinose [outside] <=> D-Arabinose [inside] (rxn05499; gapfilling)
H+ [outside] + Phosphoarginine [outside] <=> H+ [inside] + Phosphoarginine [inside] (rxn05502; gapfilling)
Na+ [outside] + Bile acid [outside] <=> Na+ [inside] + Bile acid [inside] (rxn05510; gapfilling)
H+ [outside] + BDOH [outside] <=> H+ [inside] + BDOH [inside] (rxn05511; gapfilling)
H2O [inside] + ATP [inside] + Ca2+ [inside] <=> ADP [inside] + Phosphate [inside] + Ca2+ [outside] + H+ [inside] (rxn05513; gapfilling)
H+ [outside] + Chorismate [outside] <=> H+ [inside] + Chorismate [inside] (rxn05519; gapfilling)
Mn2+ [outside] + H+ [outside] + Citrate [outside] <=> Mn2+ [inside] + H+ [inside] + Citrate [inside] (rxn05520; gapfilling)
H+ [outside] + Citrate [outside] + Ni2+ [outside] <=> H+ [inside] + Citrate [inside] + Ni2+ [inside] (rxn05521; gapfilling)
H+ [outside] + Citrate [outside] + Co2+ [outside] <=> H+ [inside] + Citrate [inside] + Co2+ [inside] (rxn05522; gapfilling)
Zn2+ [outside] + H+ [outside] + Citrate [outside] <=> Zn2+ [inside] + H+ [inside] + Citrate [inside] (rxn05523; gapfilling)
H+ [outside] + Cys-Gly [outside] <=> H+ [inside] + Cys-Gly [inside] (rxn05529; gapfilling)
H+ [outside] + Dextrin [outside] <=> H+ [inside] + Dextrin [inside] (rxn05531; gapfilling)
Glycerone [outside] <=> Glycerone [inside] (rxn05532; gapfilling)
H2O [inside] + ATP [inside] + Djenkolate [outside] <=> ADP [inside] + Phosphate [inside] + H+ [inside] + Djenkolate [inside] (rxn05548; gapfilling)
H2O [inside] + ATP [inside] + Ectoine [outside] <=> ADP [inside] + Phosphate [inside] + H+ [inside] + Ectoine [inside] (rxn05550; gapfilling)
H+ [outside] + Ethanol [inside] <=> H+ [inside] + Ethanol [outside] (rxn05553; gapfilling)
2 Phosphate [inside] + D-fructose-6-phosphate [outside] <=> 2 Phosphate [outside] + D-fructose-6-phosphate [inside] (rxn05554; gapfilling)
H2O [inside] + ATP [inside] + Ferroxamine [outside] <=> ADP [inside] + Phosphate [inside] + H+ [inside] + Ferroxamine [inside] (rxn05558; gapfilling)
2 Phosphate [inside] + Glucose-1-phosphate [outside] <=> 2 Phosphate [outside] + Glucose-1-phosphate [inside] (rxn05562; gapfilling)
D-Glucosamine phosphate [outside] <=> D-Glucosamine phosphate [inside] (rxn05568; gapfilling)
H2O [inside] + ATP [inside] + gamma-butyrobetaine [outside] <=> ADP [inside] + Phosphate [inside] + H+ [inside] + gamma-butyrobetaine [inside] (rxn05570; gapfilling)
Glyoxalate [outside] + H+ [outside] <=> Glyoxalate [inside] + H+ [inside] (rxn05577; gapfilling)
Glycogen [outside] <=> Glycogen [inside] (rxn05580; gapfilling)
Hg2+ [outside] <=> Hg2+ [inside] (rxn05586; gapfilling)
H+ [outside] + Isocitrate [outside] <=> H+ [inside] + Isocitrate [inside] (rxn05590; gapfilling)
H+ [outside] + K+ [outside] <=> H+ [inside] + K+ [inside] (rxn05595; gapfilling)
H2O [inside] + ATP [inside] + Lanthionine [outside] <=> ADP [inside] + Phosphate [inside] + H+ [inside] + Lanthionine [inside] (rxn05597; gapfilling)
H2O [inside] + ATP [inside] + Lipoate [outside] <=> ADP [inside] + Phosphate [inside] + H+ [inside] + Lipoate [inside] (rxn05601; gapfilling)
H+ [outside] + D-Malate [outside] <=> H+ [inside] + D-Malate [inside] (rxn05603; gapfilling)
H+ [outside] + D-Mannose1-phosphate [outside] <=> H+ [inside] + D-Mannose1-phosphate [inside] (rxn05609; gapfilling)
L-Methionine [inside] + H+ [outside] <=> L-Methionine [outside] + H+ [inside] (rxn05615; gapfilling)
NAC [outside] <=> NAC [inside] (rxn05623; gapfilling)
H+ [outside] + Nitrite [inside] <=> H+ [inside] + Nitrite [outside] (rxn05626; gapfilling)
Ornithine [outside] + H+ [outside] <=> Ornithine [inside] + H+ [inside] (rxn05628; gapfilling)
Phosphoenolpyruvate [outside] + H+ [outside] <=> Phosphoenolpyruvate [inside] + H+ [inside] (rxn05630; gapfilling)
H+ [outside] + Propionate [outside] <=> H+ [inside] + Propionate [inside] (rxn05634; gapfilling)
H+ [outside] + Urate [outside] <=> H+ [inside] + Urate [inside] (rxn05636; gapfilling)
H2O [inside] + ATP [inside] + Octodecanoyl-ACP [outside] <=> ADP [inside] + Phosphate [inside] + H+ [inside] + Octodecanoyl-ACP [inside] (rxn05637; gapfilling)
H+ [outside] + D-O-Phosphoserine [outside] <=> H+ [inside] + D-O-Phosphoserine [inside] (rxn05639; gapfilling)
H+ [outside] + phosphoserine [outside] <=> H+ [inside] + phosphoserine [inside] (rxn05640; gapfilling)
H2O [inside] + ATP [inside] + Puromycin [inside] <=> ADP [inside] + Phosphate [inside] + H+ [inside] + Puromycin [outside] (rxn05641; gapfilling)
H+ [outside] + Melitose [outside] <=> H+ [inside] + Melitose [inside] (rxn05643; gapfilling)
H+ [outside] + Spermidine [inside] <=> H+ [inside] + Spermidine [outside] (rxn05652; gapfilling)
L-Sorbose [outside] <=> L-Sorbose [inside] (rxn05653; gapfilling)
H2O [inside] + ATP [inside] + Thioglycolate [outside] <=> ADP [inside] + Phosphate [inside] + H+ [inside] + Thioglycolate [inside] (rxn05657; gapfilling)
H+ [outside] + Thymine [outside] <=> H+ [inside] + Thymine [inside] (rxn05659; gapfilling)
H+ [outside] + Trimetaphosphate [outside] <=> H+ [inside] + Trimetaphosphate [inside] (rxn05661; gapfilling)
H+ [outside] + UMP [outside] <=> H+ [inside] + UMP [inside] (rxn05665; gapfilling)
H+ [outside] + D-Glutamate [outside] <=> H+ [inside] + D-Glutamate [inside] (rxn05672; gapfilling)
H+ [outside] + Citrulline [outside] <=> H+ [inside] + Citrulline [inside] (rxn05674; gapfilling)
H+ [outside] + D-mannose-6-phosphate [outside] <=> H+ [inside] + D-mannose-6-phosphate [inside] (rxn05676; gapfilling)
H+ [outside] + Quinol [outside] <=> H+ [inside] + Quinol [inside] (rxn05678; gapfilling)
H+ [outside] + dTMP [outside] <=> H+ [inside] + dTMP [inside] (rxn05679; gapfilling)
H+ [outside] + L-Homoserine [outside] <=> H+ [inside] + L-Homoserine [inside] (rxn05684; gapfilling)
H+ [outside] + Ribitol [outside] <=> H+ [inside] + Ribitol [inside] (rxn05685; gapfilling)
H+ [outside] + Tyramine [outside] <=> H+ [inside] + Tyramine [inside] (rxn05686; gapfilling)
H+ [outside] + D-Tagatose [outside] <=> H+ [inside] + D-Tagatose [inside] (rxn05689; gapfilling)
H+ [outside] + D-Fucose [outside] <=> H+ [inside] + D-Fucose [inside] (rxn05690; gapfilling)
H+ [outside] + L-Fucose [outside] <=> H+ [inside] + L-Fucose [inside] (rxn05691; gapfilling)
H+ [outside] + L-Lyxose [outside] <=> H+ [inside] + L-Lyxose [inside] (rxn05692; gapfilling)
H+ [outside] + 5-Oxoproline [outside] <=> H+ [inside] + 5-Oxoproline [inside] (rxn05694; gapfilling)
H+ [outside] + Glucosaminate [outside] <=> H+ [inside] + Glucosaminate [inside] (rxn05696; gapfilling)
H+ [outside] + D-Psicose [outside] <=> H+ [inside] + D-Psicose [inside] (rxn05697; gapfilling)
H+ [outside] + Lactulose [outside] <=> H+ [inside] + Lactulose [inside] (rxn05698; gapfilling)
H+ [outside] + Gentiobiose [outside] <=> H+ [inside] + Gentiobiose [inside] (rxn05699; gapfilling)
H+ [outside] + Amygdalin [outside] <=> H+ [inside] + Amygdalin [inside] (rxn05700; gapfilling)
H+ [outside] + Hydroxylamine [outside] <=> H+ [inside] + Hydroxylamine [inside] (rxn05703; gapfilling)
H+ [outside] + Methanamine [outside] <=> H+ [inside] + Methanamine [inside] (rxn05704; gapfilling)
H+ [outside] + Histamine [outside] <=> H+ [inside] + Histamine [inside] (rxn05706; gapfilling)
H+ [outside] + Formamide [outside] <=> H+ [inside] + Formamide [inside] (rxn05708; gapfilling)
H+ [outside] + D-Lysine [outside] <=> H+ [inside] + D-Lysine [inside] (rxn05709; gapfilling)
H+ [outside] + Ethylamine [outside] <=> H+ [inside] + Ethylamine [inside] (rxn05710; gapfilling)
H+ [outside] + D-Asparagine [outside] <=> H+ [inside] + D-Asparagine [inside] (rxn05711; gapfilling)
H+ [outside] + D-Chondrosamine [outside] <=> H+ [inside] + D-Chondrosamine [inside] (rxn05713; gapfilling)
H+ [outside] + D-Mannosamine [outside] <=> H+ [inside] + D-Mannosamine [inside] (rxn05714; gapfilling)
H+ [outside] + D-Valine [outside] <=> H+ [inside] + D-Valine [inside] (rxn05715; gapfilling)
H+ [outside] + Phosphoethanolamine [outside] <=> H+ [inside] + Phosphoethanolamine [inside] (rxn05716; gapfilling)
H+ [outside] + Triphosphate [outside] <=> H+ [inside] + Triphosphate [inside] (rxn05717; gapfilling)
H+ [outside] + Phosphocholine [outside] <=> H+ [inside] + Phosphocholine [inside] (rxn05718; gapfilling)
H+ [outside] + 3',5'-Cyclic CMP [outside] <=> H+ [inside] + 3',5'-Cyclic CMP [inside] (rxn05719; gapfilling)
H+ [outside] + cGMP [outside] <=> H+ [inside] + cGMP [inside] (rxn05720; gapfilling)
H+ [outside] + AMP 2'-phosphate [outside] <=> H+ [inside] + AMP 2'-phosphate [inside] (rxn05721; gapfilling)
H+ [outside] + Thiamine phosphate [outside] <=> H+ [inside] + Thiamine phosphate [inside] (rxn05722; gapfilling)
H+ [outside] + Phosphocreatine [outside] <=> H+ [inside] + Phosphocreatine [inside] (rxn05723; gapfilling)
H+ [outside] + 2'-Cytidylic acid [outside] <=> H+ [inside] + 2'-Cytidylic acid [inside] (rxn05724; gapfilling)
H+ [outside] + Ciliatine [outside] <=> H+ [inside] + Ciliatine [inside] (rxn05725; gapfilling)
H+ [outside] + Fosfonet [outside] <=> H+ [inside] + Fosfonet [inside] (rxn05726; gapfilling)
H+ [outside] + 2-Deoxy-D-glucose 6-phosphate [outside] <=> H+ [inside] + 2-Deoxy-D-glucose 6-phosphate [inside] (rxn05727; gapfilling)
H+ [outside] + H2S2O3 [outside] <=> H+ [inside] + H2S2O3 [inside] (rxn05728; gapfilling)
H+ [outside] + Tetrathionate [outside] <=> H+ [inside] + Tetrathionate [inside] (rxn05730; gapfilling)
H+ [outside] + Taurocholate [outside] <=> H+ [inside] + Taurocholate [inside] (rxn05731; gapfilling)
H+ [outside] + Nitrate [inside] + mql7 [inside] <=> H2O [inside] + Nitrite [inside] + Menaquinone 7 [inside] (rxn05748; gapfilling)
1,2-Propanediol [inside] <=> 1,2-Propanediol [outside] (rxn07921; gapfilling)
Acetoacetate [inside] <=> Acetoacetate [outside] (rxn08030; gapfilling)
Acetaldehyde [inside] <=> Acetaldehyde [outside] (rxn08032; gapfilling)
Phosphoenolpyruvate [inside] + N-Acetyl-D-mannosamine [outside] <=> Pyruvate [inside] + N-Acetylmannosamine 6-phosphate [inside] (rxn08046; gapfilling)
Acetate [inside] <=> Acetate [outside] (rxn08063; gapfilling)
Adenine [inside] <=> Adenine [outside] (rxn08065; gapfilling)
Adenosine [inside] <=> Adenosine [outside] (rxn08069; gapfilling)
H+ [outside] + Ag [inside] <=> H+ [inside] + Ag [outside] (rxn08091; gapfilling)
2-Oxoglutarate [inside] <=> 2-Oxoglutarate [outside] (rxn08096; gapfilling)
H2O [inside] + ATP [inside] + L-Alanine [outside] <=> ADP [inside] + Phosphate [inside] + L-Alanine [inside] + H+ [inside] (rxn08097; gapfilling)
L-Alanine [inside] <=> L-Alanine [outside] (rxn08104; gapfilling)
Allantoin [inside] <=> Allantoin [outside] (rxn08117; gapfilling)
L-Arabinose [inside] <=> L-Arabinose [outside] (rxn08142; gapfilling)
H2O [inside] + ATP [inside] + Aerobactin [outside] <=> ADP [inside] + Phosphate [inside] + H+ [inside] + Aerobactin [inside] (rxn08143; gapfilling)
L-Arginine [outside] + Agmatine [inside] <=> L-Arginine [inside] + Agmatine [outside] (rxn08152; gapfilling)
L-Arginine [outside] + Ornithine [inside] <=> L-Arginine [inside] + Ornithine [outside] (rxn08153; conditional)
  requires: Arginine/ornithine antiporter ArcD
L-Arginine [inside] <=> L-Arginine [outside] (rxn08155; gapfilling)
L-Ascorbate [outside] + Phosphoenolpyruvate [inside] <=> Pyruvate [inside] + L-Ascorbate 6-phosphate [inside] (rxn08158; gapfilling)
H2O [inside] + ATP [inside] + L-Asparagine [outside] <=> ADP [inside] + Phosphate [inside] + H+ [inside] + L-Asparagine [inside] (rxn08160; gapfilling)
L-Aspartate [outside] + 2 H+ [outside] <=> L-Aspartate [inside] + 2 H+ [inside] (rxn08169; conditional)
  requires: Aerobic C4-dicarboxylate transporter for fumarate, L-malate, D-malate, succunate, aspartate
L-Aspartate [inside] <=> L-Aspartate [outside] (rxn08170; gapfilling)
Butyrate [inside] <=> Butyrate [outside] (rxn08184; gapfilling)
L-Lysine [outside] + H+ [outside] + Cadaverine [inside] <=> L-Lysine [inside] + H+ [inside] + Cadaverine [outside] (rxn08187; conditional)
  requires: Lysine/cadaverine antiporter membrane protein CadB
Ca2+ [inside] + Na+ [outside] <=> Ca2+ [outside] + Na+ [inside] (rxn08188; gapfilling)
H2O [inside] + ATP [inside] + Cobinamide [outside] <=> ADP [inside] + Phosphate [inside] + H+ [inside] + Cobinamide [inside] (rxn08191; gapfilling)
H2O [inside] + ATP [inside] + Cbl [outside] => ADP [inside] + Phosphate [inside] + H+ [inside] + Cbl [inside] (rxn08192; conditional)
  requires: Outer membrane vitamin B12 receptor BtuB AND Vitamin B12 ABC transporter, ATPase component BtuD AND Vitamin B12 ABC transporter, permease component BtuC AND Vitamin B12 ABC transporter, B12-binding component BtuF
H+ [outside] + Cd2+ [inside] <=> H+ [inside] + Cd2+ [outside] (rxn08196; gapfilling)
H+ [outside] + Choline [outside] <=> H+ [inside] + Choline [inside] (rxn08213; conditional)
  requires: High-affinity choline uptake protein BetT OR Choline-glycine betaine transporter
Succinate [inside] + Citrate [outside] <=> Succinate [outside] + Citrate [inside] (rxn08216; conditional)
  requires: Citrate Succinate antiporter (TC 2.A.47.3.2)
Citrate [inside] <=> Citrate [outside] (rxn08217; gapfilling)
Cl- [inside] <=> Cl- [outside] (rxn08234; conditional)
  requires: Chloride channel protein
H+ [outside] + Co2+ [inside] <=> H+ [inside] + Co2+ [outside] (rxn08240; gapfilling)
Co2+ [inside] <=> Co2+ [outside] (rxn08241; conditional)
  requires: Magnesium and cobalt transport protein CorA
Cu2+ [inside] + H+ [outside] <=> Cu2+ [outside] + H+ [inside] (rxn08275; gapfilling)
H+ [outside] + Cyanate [outside] <=> H+ [inside] + Cyanate [inside] (rxn08278; conditional)
  requires: Cyanate transport protein CynX
L-Cysteine [inside] <=> L-Cysteine [outside] (rxn08284; gapfilling)
0.5 O2 [inside] + 2 H+ [inside] + Menaquinol 8 [inside] => H2O [inside] + 2 H+ [outside] + Menaquinone 8 [inside] (rxn08287; conditional)
  requires: Ubiquinol--cytochrome c reductase, cytochrome B subunit (EC 1.10.2.2) OR Cytochrome O ubiquinol oxidase subunit II (EC 1.10.3.-) OR Ubiquinol-cytochrome-c reductase complex core protein 2, mitochondrial precursor (EC 1.10.2.2) OR Ubiquinol-cytochrome C reductase complex 6.3 kDa protein (EC 1.10.2.2) OR Ubiquinol-cytochrome C reductase complex core protein I, mitochondrial precursor (EC 1.10.2.2) OR Ubiquinol-cytochrome C reductase complex 11 kDa protein, mitochondrial precursor (EC 1.10.2.2) OR Cytochrome d ubiquinol oxidase subunit I (EC 1.10.3.-) OR Ubiquinol-cytochrome C reductase iron-sulfur subunit (EC 1.10.2.2) OR Cytochrome O ubiquinol oxidase subunit III (EC 1.10.3.-) OR Cytochrome d ubiquinol oxidase subunit II (EC 1.10.3.-) OR Succinate dehydrogenase cytochrome b-556 subunit OR Succinate dehydrogenase cytochrome b subunit OR Succinate dehydrogenase cytochrome b558 subunit OR Ubiquinol-cytochrome C reductase complex 14 kDa protein (EC 1.10.2.2) OR Ubiquinol-cytochrome C reductase complex 7.2 kDa protein (EC 1.10.2.2) OR Cytochrome O ubiquinol oxidase subunit IV (EC 1.10.3.-) OR Ubiquinol-cytochrome C reductase complex 6.4 kDa protein (EC 1.10.2.2) OR Cytochrome O ubiquinol oxidase subunit I (EC 1.10.3.-) OR Putative succinate dehydrogenase cytochrome b subunit OR Ubiquinol-cytochrome C reductase complex 8.5 kDa protein (EC 1.10.2.2) OR Succinate dehydrogenase cytochrome b560 subunit
0.5 O2 [inside] + 2 H+ [inside] + Ubiquinol-8 [inside] <=> H2O [inside] + 2 H+ [outside] + Ubiquinone-8 [inside] (rxn08288; gapfilling)